A biochemical reaction

Equation
S-Adenosyl-L-methionine + Kaempferol <=> S-Adenosyl-L-homocysteine + 3-Methoxyapigenin

Compounds
* S-Adenosyl-L-methionine (C00019, C15H22N6O5S)
* S-Adenosyl-L-homocysteine (C00021, C14H20N6O5S)
* 3-Methoxyapigenin (C05902, C16H12O6)
* Kaempferol (C05903, C15H10O6)

Substrate-product pairs
* S-Adenosyl-L-methionine / S-Adenosyl-L-homocysteine (RC00003)
* 3-Methoxyapigenin / Kaempferol (RC00392)

The reaction described above: S-adenosyl-L-methionine:kaempferol 3-O-methyltransferase
KEGG reaction R05035
Also called: S-adenosyl-L-methionine:3,5,7,4'-tetrahydroxyfavone 3-O-methyltransferase

Enzymes
* quercetin 3-O-methyltransferase (EC 2.1.1.76)

Orthologs
* flavonol 3-O-methyltransferase (K05279)

Cross-references
* RHEA: 74746
